MNXR206130: reaction in the MetaNetX namespace

Reaction: N-acetyl-beta-neuraminate (MNXM1106047) + Ganglioside GA2 (d18:1/12:0) (MNXM1371861) + H(+) (MNXM1) = Ganglioside GM2 (d18:1/12:0) (MNXM1371871) + H2O (WATER)
Mass and charge balanced.
Compounds:
- N-acetyl-beta-neuraminate (MNXM1106047; chebi:58705), C11H18NO9, charge -1, SMILES CC(=O)N[C@H]1[C@H]([C@H](O)[C@H](O)CO)O[C@](O)(C(=O)[O-])C[C@@H]1O
- Ganglioside GA2 (d18:1/12:0) (MNXM1371861; chebi:192101), C50H92N2O18, charge 0, SMILES CCCCCCCCCCCCC/C=C/[C@@H](O)[C@H](CO[C@@H]1O[C@H](CO)[C@@H](O[C@@H]2O[C@H](CO)[C@H](O[C@@H]3O[C@H](CO)[C@H](O)[C@H](O)[C@H]3NC(C)=O)[C@H](O)[C@H]2O)[C@H](O)C1O)NC(=O)CCCCCCCCCCC
- H(+) (MNXM1; mnx:PROTON), H, charge 1, SMILES [H+]
- Ganglioside GM2 (d18:1/12:0) (MNXM1371871; chebi:177482), C61H109N3O26, charge 0, SMILES CCCCCCCCCCCCC/C=C/[C@@H](O)[C@H](CO[C@@H]1O[C@H](CO)[C@@H](O[C@@H]2O[C@H](CO)[C@H](O[C@@H]3O[C@H](CO)[C@H](O)[C@H](O)[C@H]3NC(C)=O)[C@H](O[C@]3(C(=O)O)C[C@H](O)[C@@H](NC(C)=O)C([C@H](O)[C@H](O)CO)O3)[C@H]2O)[C@H](O)[C@H]1O)NC(=O)CCCCCCCCCCC
- H2O (WATER; mnx:WATER), H2O, charge 0, SMILES [H]O[H]

The same reaction in each source database:
- VMH NEU25: Water + N-acetyl-beta-D-galactosaminyl-(1->4)-[alpha-N-acetylneuraminosyl-(2->3)]-beta-D-galactosyl-beta-D-glucosyl-(11)-ceramide ani...  => N-acetylneuraminate + GA2
